Pathway figure: The WNT10b and galanin-mediated signaling pathways linked to adipogenesis
Paper: Cinchonine Prevents High-Fat-Diet-Induced Obesity through Downregulation of Adipogenesis and Adipose Inflammation. Sung A. Jung, et al. PPAR Res. 2012;2012:541204. PMC3362995, F5
Possible Homo sapiens genes, matched automatically to the figure's text: SFRP5, DKK2, E2F1, LPL
Possible Mus musculus genes, matched automatically to the figure's text: Sfrp5, jt, Dkk2, E2f1, dp, Lpl

Caption: Schematic of the WNT10b and galanin-mediated signaling pathways linked to adipogenesis. In HFD model, increased SFRP5 and DKK2 inhibit WNT10b to combine with LRP and frizzed receptor. Decreased WNT10b signal transduction increases the phosphorylation of β-catenin thus reducing the amount of β-catenin transported to nucleus. In HFD model, decreased amount of β-catenin in nucleus cannot inhibit the activity of PPARγ resulting in the stimulation of adipogenesis. The HFD also increases gene expression in the galanin-mediated signaling pathway. More galanin binds to its receptors, resulting in increased phosphorylation of ERK, which further induces Cyc-D. Increased Cyc-D promotes more E2F1 to bind to DP that stimulates the expression of PPARγ2, C/EBPα, and its target genes.
